Iqgap2 (MGI:MGI:2449975)
Organism: Mus musculus
Type: Gene Ontology causal activity model

Other statements:
- Iqgap2 (located in microvillus (part of mammary gland epithelial cell)) [PMID 18604197]